PACRG (Homo sapiens): relations recorded in Comparative Toxicogenomics Database
Gene-to-gene relations here were derived automatically, often by joining two papers through a shared chemical. They need not mean that one gene acts on the other.

PACRG has its expression controlled by PPARA [PMID 19710929].
PACRG is affected by Aflatoxin B2 alpha [PMID 30157460]; Arsenic [PMID 25304211]; aflatoxin B1 [PMID 27153756, 30157460, 31555880]; atrazine [PMID 22378314]; benzo[a]pyrene [PMID 22228805, 27901495, 30157460, 31555880, 32234424]; benzo[e]pyrene [PMID 30157460]; bisphenol A [PMID 31601247]; epoxomicin [PMID 18586549]; methapyrilene [PMID 30157460]; pirinixic acid [PMID 19710929]; sodium arsenite [PMID 28589171]; sunitinib [PMID 31533062]; valproic acid [PMID 19101580, 25979313, 29154799].